MNXR101274: L Lactate dehydrogenase cytosolicmitochondrial

Reaction: (S)-lactate (MNXM1371363) [side 1] + 2 Ferricytochrome c (MNXM731967) [side 2] = pyruvate (MNXM23) [side 1] + 2 Ferrocytochrome (MNXM5750) [side 2]
Not balanced or not checked. Transport between compartments.
Compounds:
- (S)-lactate (MNXM1371363; chebi:16651), C3H5O3, charge -1, SMILES C[C@H](O)C(=O)[O-]
- Ferricytochrome c (MNXM731967; biggM:ficytc)
- pyruvate (MNXM23; chebi:15361), C3H3O3, charge -1, SMILES CC(=O)C(=O)[O-]
- Ferrocytochrome (MNXM5750; hmdb:HMDB0012947), C33H32FeN4O4, charge 2, SMILES C=CC1=C2C=C3C(C)=C(C)C4=[N+]3[Fe]35N6C(=C4)C(C)=C(CCC(=O)O)C6=CC4=[N+]3C(=CC(=C1C)N25)C(C)=C4CCC(=O)O

The same reaction in each source database:
- BiGG L_LACD2cm (L Lactate dehydrogenase cytosolicmitochondrial): Pyruvate [cytosol] + 2 Ferrocytochrome c C42H53FeN8O6S2 [mitochondrion] = L-Lactate [cytosol] + 2 Ferricytochrome c C42H52FeN8O6S2 [mitochondrion]
